(6aS,9S,10R,10aS)-9-ethenyl-10-isocyano-6,6,9-trimethyl-5,6,6a,7,8,9,10,10a-octahydroindeno[2,1-b]indole (cpd34661) in ModelSEED biochemistry

formula C21H24N2, charge 0, mass 304.434; SMILES [C-]#[N+][C@@H]1[C@@H]2c3c([nH]c4ccccc34)C(C)(C)[C@H]2CC[C@@]1(C)C=C; InChIKey NEYJIGPAQAKWSI-QBGRRASTSA-N

Synonyms: (6aS,9S,10R,10aS)-9-ethenyl-10-isocyano-6,6,9-trimethyl-5H,6aH,7H,8H,10H,10aH-indeno[2,1-b]indole; 12-epi-fischerindole U

MetaCyc CPD-20797; ChEBI 140442

Formed in:
- 3-geranyl-3-[(Z)-2-isocyanoethenyl]-1H-indole <=> (6aS,9S,10R,10aS)-9-ethenyl-10-isocyano-6,6,9-trimethyl-5,6,6a,7,8,9,10,10a-octahydroindeno[2,1-b]indole (rxn45634, EC 5.5.1.33)
Consumed in:
- O2 + 2-Oxoglutarate + H+ + Cl- + (6aS,9S,10R,10aS)-9-ethenyl-10-isocyano-6,6,9-trimethyl-5,6,6a,7,8,9,10,10a-octahydroindeno[2,1-b]indole => H2O + CO2 + Succinate + (6aR,8R,9S,10R,10aS)-8-chloro-9-ethenyl-10-isocyano-6,6,9-trimethyl-5,6,6a,7,8,9,10,10a-octahydroindeno[2,1-b]indole (rxn43472)